Reaction: 4alpha-methylzymosterol (MNXM1104216) + 2 FERROCYTOCHROME-B5 (MNXM726613) + O2 (MNXM735438) = 2 FERRICYTOCHROME-B5 (MNXM726595) + 4alpha-hydroxymethylzymosterol (MNXM741158) + H2O (WATER)
Not balanced or not checked.
Compounds:
- 4alpha-methylzymosterol (MNXM1104216; chebi:1949), C28H46O, charge 0, SMILES CC(C)=CCC[C@@H](C)[C@H]1CC[C@H]2C3=C(CC[C@]12C)[C@@]1(C)CC[C@H](O)[C@@H](C)[C@@H]1CC3
- FERROCYTOCHROME-B5 (MNXM726613; seedM:cpd27031), C34H30FeN4O4*, charge -2, SMILES [*][Fe-2]123N4C5=CC6=C(C=C)C(C)=C(C=C7C(C)=C(CCC(=O)[O-])C(=[N+]71)[CH+]C1=C(CCC(=O)[O-])C(C)=C(C=C4C(C=C)=C5C)N12)N63
- O2 (MNXM735438; chebi:15379), O2, charge 0, SMILES O=O
- FERRICYTOCHROME-B5 (MNXM726595; seedM:cpd27029), C34H30FeN4O4*, charge -1, SMILES [*][Fe-]123N4C5=CC6=C(C=C)C(C)=C(C=C7C(C)=C(CCC(=O)[O-])C(=[N+]71)[CH+]C1=C(CCC(=O)[O-])C(C)=C(C=C4C(C=C)=C5C)N12)N63
- 4alpha-hydroxymethylzymosterol (MNXM741158; chebi:146130), C28H46O2, charge 0, SMILES CC(C)=CCC[C@@H](C)[C@H]1CC[C@H]2C3=C(CC[C@]12C)[C@@]1(C)CC[C@H](O)[C@@H](CO)[C@@H]1CC3
- H2O (WATER; mnx:WATER), H2O, charge 0, SMILES [H]O[H]

The same reaction in each source database:
- ModelSEED: O2 + 2 H+ + 4-methylzymosterol + 2 FERROCYTOCHROME-B5 = H2O + 4alpha-hydroxymethyl-5alpha-cholesta-8,24-dien-3beta-ol + 2 FERRICYTOCHROME-B5

Names: 4alpha-methyl-zymosterol 4-hydroxylase

Source identifiers: ModelSEED rxn47112
MetaNetX MNXR187273
